Drug: Larsucosterol (USAN/INN)
KEGG drug D12170

## Properties
  Formula: C27H46O5S
  Exact mass: 482.3066
  Mol weight: 482.72

## Efficacy
  Anti-inflammatory disease

## Comment
  Treatment of acute organ injuries, such as alcoholic hepatitis and COVID-19, and chronic liver diseases, such as nonalcoholic steatohepatitis
  Chemical structure group: DG03168

## Cross-references
  CAS: 884905-07-1
  PubChem: 497620583
